CCL11: innate immunity interactions
Curated in InnateDB. Organism: Homo sapiens.

CCBP2 interacts with CCL11 (physical association). competition binding, ovary cell line, PMID 9405404
CCL11 interacts with BCL6 (physical association; CCL11 dna). chromatin immunoprecipitation assay, epithelial cell of lung, lung adenocarcinoma cell line, PMID 21801248
CCL11 interacts with CCR3 (physical association). experimental interaction detection, PMID 9169459; experimental interaction detection, PMID 10733106; experimental interaction detection, PMID 9207005; competition binding, eosinophil, acute myeloid leukemia cell line, PMID 8642344; monoclonal antibody blockade, monocyte-derived dendritic cell, PMID 12218106; scintillation proximity assay, PMID 23597562; competition binding, PMID 16102831
CCL11 interacts with NR3C1 (physical association; CCL11 dna). chromatin immunoprecipitation assay, smooth muscle cell, aorta smooth muscle cell line, PMID 15531761
CCL11 interacts with RELA (physical association; CCL11 dna). electrophoretic mobility supershift assay, epithelial cell, bronchial epithelial cell line, PMID 10586089; chromatin immunoprecipitation assay, smooth muscle cell, aorta smooth muscle cell line, PMID 15531761
CCL11 interacts with STAT6 (physical association; CCL11 dna). electrophoretic mobility supershift assay, epithelial cell, bronchial epithelial cell line, PMID 10586089; chromatin immunoprecipitation assay, fibroblast, lung fibroblast, PMID 22573806; chromatin immunoprecipitation assay, epithelial cell of lung, lung adenocarcinoma cell line, PMID 21801248
CCL2 interacts with CCL11 (physical association). mass spectrometry studies of complexes, PMID 16803905
CCR2 interacts with CCL11 (physical association). competition binding, monocyte, peripheral blood, PMID 11264152
CCR5 interacts with CCL11 (physical association). biochemical, PMID 10477718; competition binding, epithelial cell, ovary, PMID 10477718
CCR5 physically interacts with CCL11 (physical interaction). competition binding, ovary cell line, PMID 10477718
NFKB1 interacts with CCL11 (physical association; CCL11 dna). electrophoretic mobility supershift assay, epithelial cell, bronchial epithelial cell line, PMID 10586089
PPARG interacts with CCL11 (physical association; CCL11 dna). chromatin immunoprecipitation assay, smooth muscle cell, aorta smooth muscle cell line, PMID 15531761